Organism: Homo sapiens
Source: HPA subcellular, additional location

Members (9):
ACOT12, ASRGL1, CDCA8, CHRNA2, DET1, NGRN, PSMD2, SH2D3A, TRIM45

Category: Cytokinetic bridge;Nucleoplasm